Candidate Homo sapiens genes, from OCR of the figure and alias matching: CD40, CDA, PLD1, IL6, MTOR, STAT3, MYC, SRC

Caption: Survival pathways with their cross-talk and immune regulatory mechanisms are shown in this pictorial representation of the Reed-Sternberg (R-S) cell. CD30, CD40, and receptor activator of NF-kB (RANK) receptors on R-S cells are activated by autocrine and paracrine loops leading to activation of PI3K and phosphorylation of AKT, promoting growth and survival. IL-21 activates STAT3 and upregulates STAT3 target genes, triggering anti-apoptotic mechanisms, and inducing trafficking of CCR4 and CCR6- expressing T regulatory cells towards the neoplastic cells. Phos-phorylated STAT3 upregulates IL-23 and induces Foxp3 expression in Tregs expressing the IL-23 receptor. These immune regulatory cells modulate the anti-tumor immunity by secretion of IL-10 and IFN-y, both of which block the adaptive and effector immune response. PKC-α activation is associated with increased immune modulation and reduced apoptosis by Bcl-2 overexpression in hematologic malignancies. Inhibition of AKT, NF-kB, STAT3, PKC-α and MAPK-ERK pathways induce cell cycle arrest and apoptosis. The use of an SFK inhibitor has the potential to modulate the immune escape mechanisms by blocking the STAT pathway.
Paper: Tissue-microarray based immunohistochemical analysis of survival pathways in nodular sclerosing classical Hodgkin lymphoma as compared with Non-Hodgkin's lymphoma. Jitakshi De, et al. Int J Clin Exp Med. 2010;3(1):55-68. PMC2848307, F1
Pathway figure: Survival pathways with their cross-talk and immune regulatory mechanisms are shown in this pictorial representation of the Reed-Sternberg (R-S) cell
